One subsystem of iMM1415, a genome-scale metabolic model of Mus musculus: 72 reactions and 25 genes.

reaction | equation | compartment | EC | gene rule | PMID
5-glutamyl-10FTHF transport, lysosomal | 10-formyltetrahydrofolate-[Glu](5) [cytosol] => 10-formyltetrahydrofolate-[Glu](5) [lysosome] | several | - | - | -
6-glutamyl-10FTHF transport, lysosomal | 10-formyltetrahydrofolate-[Glu](6) [cytosol] => 10-formyltetrahydrofolate-[Glu](6) [lysosome] | several | - | - | -
7-glutamyl-10FTHF transport, lysosomal | 10-formyltetrahydrofolate-[Glu](7) [cytosol] => 10-formyltetrahydrofolate-[Glu](7) [lysosome] | several | - | - | -
10-Formyltetrahydrofolate lysosomal transport via diffusion | 10-Formyltetrahydrofolate [cytosol] <=> 10-Formyltetrahydrofolate [lysosome] | several | - | - | -
5-glutamyl-DHF transport, lysosomal | Pentaglutamyl folate (DHF) [cytosol] => Pentaglutamyl folate (DHF) [lysosome] | several | - | - | -
5-glutamyl-THF transport, lysosomal | Pentaglutamyl folate (THF) [cytosol] => Pentaglutamyl folate (THF) [lysosome] | several | - | - | -
6-glutamyl-DHF transport, lysosomal | Haxglutamyl folate (DHF) [cytosol] => Haxglutamyl folate (DHF) [lysosome] | several | - | - | -
6-glutamyl-THF transport, lysosomal | Hexaglutamyl folate (THF) [cytosol] => Hexaglutamyl folate (THF) [lysosome] | several | - | - | -
7-glutamyl-DHF transport, lysosomal | Heptaglutamyl folate (DHF) [cytosol] => Heptaglutamyl folate (DHF) [lysosome] | several | - | - | -
Acgagbside hs intracellular transport | Alpha GalNAc globoside (homo sapiens) [cytosol] <=> Alpha GalNAc globoside (homo sapiens) [lysosome] | several | - | - | -
7-glutamyl-THF transport, lysosomal | Heptaglutamyl folate (THF) [cytosol] => Heptaglutamyl folate (THF) [lysosome] | several | - | - | -
N-acetyl-galactosamine lysosomal efflux | N-Acetyl-D-galactosamine [lysosome] => N-Acetyl-D-galactosamine [cytosol] | several | - | - | -
N-acetyl-glucosamine lysosomal efflux | N-Acetyl-D-glucosamine [lysosome] => N-Acetyl-D-glucosamine [cytosol] | several | - | - | -
Acgbgbside hs intracellular transport | Beta GalNAc globoside (homo sapiens) [cytosol] <=> Beta GalNAc globoside (homo sapiens) [lysosome] | several | - | - | -
4-aminobutyrate reversible transport in via proton symport (lysosome) | 4-Aminobutanoate [lysosome] + H+ [lysosome] <=> 4-Aminobutanoate [cytosol] + H+ [cytosol] | several | - | Slc36a1 | -
N-acetylneuraminate transport into lysososme | N-Acetylneuraminate [cytosol] + H+ [cytosol] <=> N-Acetylneuraminate [lysosome] + H+ [lysosome] | several | - | Slc17a5 | -
Adenosine facilated transport from lysosome | Adenosine [lysosome] <=> Adenosine [cytosol] | several | - | Slc29a3 | -
Adenine facilated transport from lysosome | Adenine [lysosome] <=> Adenine [cytosol] | several | - | Slc29a3 | -
V-type ATPase, H+ transporting, lysosomal | ATP C10H12N5O13P3 [cytosol] + H2O [cytosol] + 3 H+ [cytosol] => ADP C10H12N5O10P2 [cytosol] + 4 H+ [lysosome] + Phosphate [cytosol] | several | 3.6.3.14 | ((Atp6v0b and Atp6v0c and Atp6v0a4 and Atp6v0e and Atp6v0d2) or (Atp6v0b and Atp6v0c and Atp6v0a4 and Atp6v0e and Atp6v0d1) or (Atp6v0b and Atp6v0c and Atp6v0e and Atp6v0a1 and Atp6v0d2) or (Atp6v0b and Atp6v0c and Atp6v0e and Atp6v0a1 and Atp6v0d1) or (Atp6v0b and Atp6v0c and Atp6v0e and Atp6v0a4 and Atp6v0d2) or (Atp6v0b and Atp6v0c and Atp6v0e and Tcirg1 and Atp6v0d1) or (Atp6v0b and Atp6v0c and Atp6v0e and Atp6v0d2 and Atp6v0a4) or (Atp6v0b and Atp6v0c and Atp6v0e and Atp6v0d1 and Atp6v0a2) or (Atp6v0b and Atp6v0c and Atp6v0e and Tcirg1 and Atp6v0d2) or (Atp6v0b and Atp6v0c and Atp6v0e and Atp6v0a4 and Atp6v0d1) or (Atp6v0b and Atp6v0c and Atp6v0e and Atp6v0d2 and Atp6v0a2) or (Atp6v0b and Atp6v0c and Atp6v0e and Atp6v0d1 and Atp6v0a4) or (Atp6v0b and Atp6v0c and Atp6v0e and Tcirg1 and Atp6v0d2) or (Atp6v0b and Atp6v0c and Atp6v0e and Tcirg1 and Atp6v0d1)) and ((Atp6v1d and Atp6v1f and Atp6v1g1 and Atp6v1e1 and Atp6v1c1 and Atp6v1a and Atp6v1h and Atp6v1b2) or (Atp6v1d and Atp6v1f and Atp6v1g3 and Atp6v1b1 and Atp6v1e2 and Atp6v1h and Atp6v1c1 and Atp6v1a) or (Atp6v1d and Atp6v1h and Atp6v1f and Atp6v1g2 and Atp6v1c2 and Atp6v1b1 and Atp6v1a and Atp6v1e2) or (Atp6v1d and Atp6v1f and Atp6v1c1 and Atp6v1g2 and Atp6v1a and Atp6v1h and Atp6v1e2 and Atp6v1b2) or (Atp6v1d and Atp6v1g2 and Atp6v1f and Atp6v1b1 and Atp6v1h and Atp6v1e1 and Atp6v1a and Atp6v1c1) or (Atp6v1d and Atp6v1h and Atp6v1g2 and Atp6v1f and Atp6v1e1 and Atp6v1c2 and Atp6v1b1 and Atp6v1a) or (Atp6v1d and Atp6v1h and Atp6v1f and Atp6v1g3 and Atp6v1e1 and Atp6v1c2 and Atp6v1a and Atp6v1b2) or (Atp6v1d and Atp6v1f and Atp6v1e2 and Atp6v1g3 and Atp6v1h and Atp6v1c1 and Atp6v1a and Atp6v1b2) or (Atp6v1d and Atp6v1f and Atp6v1g3 and Atp6v1c2 and Atp6v1e1 and Atp6v1a and Atp6v1h and Atp6v1b2) or (Atp6v1d and Atp6v1f and Atp6v1g2 and Atp6v1b1 and Atp6v1h and Atp6v1e1 and Atp6v1c1 and Atp6v1a) or (Atp6v1d and Atp6v1g2 and Atp6v1f and Atp6v1b1 and Atp6v1a and Atp6v1h and Atp6v1e2 and Atp6v1c1) or (Atp6v1d and Atp6v1h and Atp6v1f and Atp6v1c2 and Atp6v1b1 and Atp6v1a and Atp6v1g1 and Atp6v1e2) or (Atp6v1d and Atp6v1h and Atp6v1g2 and Atp6v1f and Atp6v1c1 and Atp6v1b1 and Atp6v1a and Atp6v1e2) or (Atp6v1d and Atp6v1g2 and Atp6v1f and Atp6v1h and Atp6v1e1 and Atp6v1a and Atp6v1b2 and Atp6v1c1) or (Atp6v1d and Atp6v1f and Atp6v1c2 and Atp6v1b1 and Atp6v1e2 and Atp6v1g3 and Atp6v1h and Atp6v1a) or (Atp6v1d and Atp6v1h and Atp6v1g2 and Atp6v1f and Atp6v1b1 and Atp6v1a and Atp6v1e2 and Atp6v1c1) or (Atp6v1d and Atp6v1f and Atp6v1c2 and Atp6v1g3 and Atp6v1h and Atp6v1e1 and Atp6v1a and Atp6v1b2) or (Atp6v1d and Atp6v1f and Atp6v1g2 and Atp6v1e1 and Atp6v1a and Atp6v1h and Atp6v1b2 and Atp6v1c1) or (Atp6v1d and Atp6v1f and Atp6v1c2 and Atp6v1b1 and Atp6v1g3 and Atp6v1e1 and Atp6v1a and Atp6v1h) or (Atp6v1d and Atp6v1f and Atp6v1g3 and Atp6v1a and Atp6v1h and Atp6v1e2 and Atp6v1c1 and Atp6v1b2) or (Atp6v1d and Atp6v1f and Atp6v1g2 and Atp6v1c2 and Atp6v1b1 and Atp6v1e2 and Atp6v1h and Atp6v1a) or (Atp6v1d and Atp6v1g2 and Atp6v1f and Atp6v1c2 and Atp6v1a and Atp6v1h and Atp6v1e2 and Atp6v1b2) or (Atp6v1d and Atp6v1f and Atp6v1g2 and Atp6v1a and Atp6v1h and Atp6v1e2 and Atp6v1c1 and Atp6v1b2) or (Atp6v1d and Atp6v1f and Atp6v1g3 and Atp6v1c1 and Atp6v1b1 and Atp6v1a and Atp6v1h and Atp6v1e2) or (Atp6v1d and Atp6v1f and Atp6v1b1 and Atp6v1e2 and Atp6v1g3 and Atp6v1h and Atp6v1c1 and Atp6v1a) or (Atp6v1d and Atp6v1g2 and Atp6v1f and Atp6v1c2 and Atp6v1h and Atp6v1e1 and Atp6v1a and Atp6v1b2) or (Atp6v1d and Atp6v1h and Atp6v1f and Atp6v1g3 and Atp6v1e1 and Atp6v1b1 and Atp6v1a and Atp6v1c1) or (Atp6v1d and Atp6v1f and Atp6v1h and Atp6v1g3 and Atp6v1c2 and Atp6v1b1 and Atp6v1e2 and Atp6v1a) or (Atp6v1d and Atp6v1f and Atp6v1g3 and Atp6v1c2 and Atp6v1b1 and Atp6v1e1 and Atp6v1a and Atp6v1h) or (Atp6v1d and Atp6v1f and Atp6v1e1 and Atp6v1a and Atp6v1h and Atp6v1g1 and Atp6v1c1 and Atp6v1b2) or (Atp6v1d and Atp6v1f and Atp6v1b1 and Atp6v1e2 and Atp6v1g3 and Atp6v1h and Atp6v1a and Atp6v1c1) or (Atp6v1d and Atp6v1f and Atp6v1g2 and Atp6v1b1 and Atp6v1e2 and Atp6v1h and Atp6v1c1 and Atp6v1a) or (Atp6v1d and Atp6v1h and Atp6v1f and Atp6v1g3 and Atp6v1e1 and Atp6v1c1 and Atp6v1a and Atp6v1b2) or (Atp6v1d and Atp6v1h and Atp6v1f and Atp6v1c1 and Atp6v1a and Atp6v1g1 and Atp6v1e2 and Atp6v1b2) or (Atp6v1d and Atp6v1f and Atp6v1g2 and Atp6v1b1 and Atp6v1a and Atp6v1h and Atp6v1e2 and Atp6v1c1) or (Atp6v1d and Atp6v1h and Atp6v1f and Atp6v1g3 and Atp6v1a and Atp6v1e2 and Atp6v1c1 and Atp6v1b2) or (Atp6v1d and Atp6v1h and Atp6v1f and Atp6v1e1 and Atp6v1g2 and Atp6v1c2 and Atp6v1a and Atp6v1b2) or (Atp6v1d and Atp6v1f and Atp6v1g3 and Atp6v1h and Atp6v1e1 and Atp6v1c1 and Atp6v1a and Atp6v1b2) or (Atp6v1d and Atp6v1h and Atp6v1f and Atp6v1e1 and Atp6v1b1 and Atp6v1a and Atp6v1g3 and Atp6v1c1) or (Atp6v1d and Atp6v1h and Atp6v1f and Atp6v1b1 and Atp6v1g2 and Atp6v1e2 and Atp6v1a and Atp6v1c1) or (Atp6v1d and Atp6v1g2 and Atp6v1f and Atp6v1c2 and Atp6v1b1 and Atp6v1h and Atp6v1e1 and Atp6v1a) or (Atp6v1d and Atp6v1f and Atp6v1g2 and Atp6v1b1 and Atp6v1e1 and Atp6v1a and Atp6v1h and Atp6v1c1) or (Atp6v1d and Atp6v1g2 and Atp6v1f and Atp6v1c2 and Atp6v1b1 and Atp6v1e2 and Atp6v1h and Atp6v1a) or (Atp6v1d and Atp6v1f and Atp6v1g3 and Atp6v1b1 and Atp6v1e1 and Atp6v1a and Atp6v1h and Atp6v1c1) or (Atp6v1d and Atp6v1f and Atp6v1g3 and Atp6v1b1 and Atp6v1e2 and Atp6v1h and Atp6v1a and Atp6v1c1) or (Atp6v1d and Atp6v1f and Atp6v1e1 and Atp6v1b1 and Atp6v1a and Atp6v1h and Atp6v1g1 and Atp6v1c1) or (Atp6v1d and Atp6v1h and Atp6v1f and Atp6v1e1 and Atp6v1g2 and Atp6v1a and Atp6v1c1 and Atp6v1b2) or (Atp6v1d and Atp6v1f and Atp6v1g3 and Atp6v1e1 and Atp6v1c1 and Atp6v1a and Atp6v1h and Atp6v1b2) or (Atp6v1d and Atp6v1h and Atp6v1f and Atp6v1e1 and Atp6v1c1 and Atp6v1a and Atp6v1g1 and Atp6v1b2) or (Atp6v1d and Atp6v1f and Atp6v1g3 and Atp6v1c2 and Atp6v1e2 and Atp6v1h and Atp6v1a and Atp6v1b2) or (Atp6v1d and Atp6v1f and Atp6v1g3 and Atp6v1c2 and Atp6v1h and Atp6v1e1 and Atp6v1a and Atp6v1b2) or (Atp6v1d and Atp6v1f and Atp6v1c2 and Atp6v1b1 and Atp6v1g3 and Atp6v1h and Atp6v1e1 and Atp6v1a) or (Atp6v1d and Atp6v1f and Atp6v1c2 and Atp6v1b1 and Atp6v1a and Atp6v1h and Atp6v1g1 and Atp6v1e2) or (Atp6v1d and Atp6v1h and Atp6v1g2 and Atp6v1f and Atp6v1a and Atp6v1e2 and Atp6v1c1 and Atp6v1b2) or (Atp6v1d and Atp6v1h and Atp6v1f and Atp6v1g3 and Atp6v1e1 and Atp6v1a and Atp6v1c1 and Atp6v1b2) or (Atp6v1d and Atp6v1h and Atp6v1f and Atp6v1e1 and Atp6v1c1 and Atp6v1g2 and Atp6v1a and Atp6v1b2) or (Atp6v1d and Atp6v1f and Atp6v1g2 and Atp6v1c2 and Atp6v1h and Atp6v1e1 and Atp6v1a and Atp6v1b2) or (Atp6v1d and Atp6v1f and Atp6v1c1 and Atp6v1a and Atp6v1h and Atp6v1g1 and Atp6v1e2 and Atp6v1b2) or (Atp6v1d and Atp6v1h and Atp6v1f and Atp6v1e1 and Atp6v1b1 and Atp6v1a and Atp6v1g1 and Atp6v1c1) or (Atp6v1d and Atp6v1f and Atp6v1c2 and Atp6v1a and Atp6v1h and Atp6v1g1 and Atp6v1e2 and Atp6v1b2) or (Atp6v1d and Atp6v1g2 and Atp6v1f and Atp6v1a and Atp6v1h and Atp6v1e2 and Atp6v1c1 and Atp6v1b2) or (Atp6v1d and Atp6v1f and Atp6v1b1 and Atp6v1g3 and Atp6v1e1 and Atp6v1c1 and Atp6v1a and Atp6v1h) or (Atp6v1d and Atp6v1f and Atp6v1g2 and Atp6v1c2 and Atp6v1a and Atp6v1h and Atp6v1e2 and Atp6v1b2) or (Atp6v1d and Atp6v1h and Atp6v1f and Atp6v1c1 and Atp6v1b1 and Atp6v1a and Atp6v1g1 and Atp6v1e2) or (Atp6v1d and Atp6v1f and Atp6v1g3 and Atp6v1h and Atp6v1e1 and Atp6v1c1 and Atp6v1a and Atp6v1b2) or (Atp6v1d and Atp6v1f and Atp6v1c1 and Atp6v1a and Atp6v1h and Atp6v1e2 and Atp6v1g3 and Atp6v1b2) or (Atp6v1d and Atp6v1f and Atp6v1g2 and Atp6v1c2 and Atp6v1b1 and Atp6v1h and Atp6v1e1 and Atp6v1a) or (Atp6v1d and Atp6v1g2 and Atp6v1f and Atp6v1h and Atp6v1e1 and Atp6v1c1 and Atp6v1a and Atp6v1b2) or (Atp6v1d and Atp6v1f and Atp6v1g3 and Atp6v1c1 and Atp6v1a and Atp6v1h and Atp6v1e2 and Atp6v1b2) or (Atp6v1d and Atp6v1f and Atp6v1b1 and Atp6v1g3 and Atp6v1e1 and Atp6v1a and Atp6v1h and Atp6v1c1) or (Atp6v1d and Atp6v1f and Atp6v1a and Atp6v1h and Atp6v1e2 and Atp6v1g3 and Atp6v1c1 and Atp6v1b2) or (Atp6v1d and Atp6v1f and Atp6v1b1 and Atp6v1g1 and Atp6v1e2 and Atp6v1h and Atp6v1c1 and Atp6v1a) or (Atp6v1d and Atp6v1h and Atp6v1f and Atp6v1c2 and Atp6v1b1 and Atp6v1a and Atp6v1e2 and Atp6v1g3) or (Atp6v1d and Atp6v1h and Atp6v1f and Atp6v1c1 and Atp6v1a and Atp6v1e2 and Atp6v1g3 and Atp6v1b2) or (Atp6v1d and Atp6v1h and Atp6v1f and Atp6v1e1 and Atp6v1a and Atp6v1g1 and Atp6v1c1 and Atp6v1b2) or (Atp6v1d and Atp6v1g2 and Atp6v1f and Atp6v1e1 and Atp6v1a and Atp6v1h and Atp6v1b2 and Atp6v1c1) or (Atp6v1d and Atp6v1g2 and Atp6v1f and Atp6v1h and Atp6v1c2 and Atp6v1a and Atp6v1e2 and Atp6v1b2) or (Atp6v1d and Atp6v1f and Atp6v1g3 and Atp6v1b1 and Atp6v1h and Atp6v1e1 and Atp6v1c1 and Atp6v1a) or (Atp6v1d and Atp6v1f and Atp6v1c2 and Atp6v1g1 and Atp6v1h and Atp6v1e1 and Atp6v1a and Atp6v1b2) or (Atp6v1d and Atp6v1f and Atp6v1c2 and Atp6v1b1 and Atp6v1g1 and Atp6v1h and Atp6v1e1 and Atp6v1a) or (Atp6v1d and Atp6v1f and Atp6v1e1 and Atp6v1c1 and Atp6v1b1 and Atp6v1a and Atp6v1h and Atp6v1g1) or (Atp6v1d and Atp6v1h and Atp6v1g2 and Atp6v1f and Atp6v1c1 and Atp6v1a and Atp6v1e2 and Atp6v1b2) or (Atp6v1d and Atp6v1f and Atp6v1b1 and Atp6v1g2 and Atp6v1e1 and Atp6v1c1 and Atp6v1a and Atp6v1h) or (Atp6v1d and Atp6v1f and Atp6v1c2 and Atp6v1e2 and Atp6v1g3 and Atp6v1h and Atp6v1a and Atp6v1b2) or (Atp6v1d and Atp6v1f and Atp6v1g3 and Atp6v1h and Atp6v1e1 and Atp6v1a and Atp6v1b2 and Atp6v1c1) or (Atp6v1d and Atp6v1h and Atp6v1f and Atp6v1g3 and Atp6v1c1 and Atp6v1b1 and Atp6v1a and Atp6v1e2) or (Atp6v1d and Atp6v1h and Atp6v1f and Atp6v1e1 and Atp6v1c2 and Atp6v1a and Atp6v1g3 and Atp6v1b2) or (Atp6v1d and Atp6v1h and Atp6v1f and Atp6v1g3 and Atp6v1b1 and Atp6v1a and Atp6v1e2 and Atp6v1c1) or (Atp6v1d and Atp6v1f and Atp6v1e1 and Atp6v1c2 and Atp6v1a and Atp6v1h and Atp6v1g1 and Atp6v1b2) or (Atp6v1d and Atp6v1g2 and Atp6v1f and Atp6v1h and Atp6v1c1 and Atp6v1b1 and Atp6v1a and Atp6v1e2) or (Atp6v1d and Atp6v1f and Atp6v1b1 and Atp6v1g3 and Atp6v1h and Atp6v1e1 and Atp6v1a and Atp6v1c1) or (Atp6v1d and Atp6v1f and Atp6v1g2 and Atp6v1e2 and Atp6v1h and Atp6v1c1 and Atp6v1a and Atp6v1b2) or (Atp6v1d and Atp6v1h and Atp6v1f and Atp6v1g2 and Atp6v1c2 and Atp6v1a and Atp6v1e2 and Atp6v1b2) or (Atp6v1d and Atp6v1h and Atp6v1f and Atp6v1e1 and Atp6v1c2 and Atp6v1b1 and Atp6v1a and Atp6v1g1) or (Atp6v1d and Atp6v1f and Atp6v1g2 and Atp6v1c2 and Atp6v1e2 and Atp6v1h and Atp6v1a and Atp6v1b2) or (Atp6v1d and Atp6v1h and Atp6v1g2 and Atp6v1f and Atp6v1e1 and Atp6v1a and Atp6v1c1 and Atp6v1b2) or (Atp6v1d and Atp6v1h and Atp6v1g2 and Atp6v1f and Atp6v1e1 and Atp6v1b1 and Atp6v1a and Atp6v1c1) or (Atp6v1d and Atp6v1f and Atp6v1g2 and Atp6v1b1 and Atp6v1h and Atp6v1e1 and Atp6v1a and Atp6v1c1) or (Atp6v1d and Atp6v1f and Atp6v1g3 and Atp6v1b1 and Atp6v1a and Atp6v1h and Atp6v1e2 and Atp6v1c1) or (Atp6v1d and Atp6v1h and Atp6v1f and Atp6v1g3 and Atp6v1e1 and Atp6v1c2 and Atp6v1b1 and Atp6v1a) or (Atp6v1d and Atp6v1g2 and Atp6v1f and Atp6v1c1 and Atp6v1a and Atp6v1h and Atp6v1e2 and Atp6v1b2) or (Atp6v1d and Atp6v1f and Atp6v1g3 and Atp6v1c2 and Atp6v1b1 and Atp6v1e2 and Atp6v1h and Atp6v1a) or (Atp6v1d and Atp6v1f and Atp6v1g2 and Atp6v1c2 and Atp6v1b1 and Atp6v1e1 and Atp6v1a and Atp6v1h) or (Atp6v1d and Atp6v1g2 and Atp6v1f and Atp6v1c2 and Atp6v1e1 and Atp6v1a and Atp6v1h and Atp6v1b2) or (Atp6v1d and Atp6v1f and Atp6v1g1 and Atp6v1e2 and Atp6v1h and Atp6v1c1 and Atp6v1a and Atp6v1b2) or (Atp6v1d and Atp6v1f and Atp6v1g3 and Atp6v1e2 and Atp6v1h and Atp6v1a and Atp6v1b2 and Atp6v1c1) or (Atp6v1d and Atp6v1f and Atp6v1a and Atp6v1h and Atp6v1g1 and Atp6v1e2 and Atp6v1c1 and Atp6v1b2) or (Atp6v1d and Atp6v1f and Atp6v1g3 and Atp6v1c2 and Atp6v1b1 and Atp6v1a and Atp6v1h and Atp6v1e2) or (Atp6v1d and Atp6v1f and Atp6v1g3 and Atp6v1h and Atp6v1e1 and Atp6v1a and Atp6v1b2 and Atp6v1c1) or (Atp6v1d and Atp6v1h and Atp6v1f and Atp6v1g3 and Atp6v1e1 and Atp6v1c1 and Atp6v1b1 and Atp6v1a) or (Atp6v1d and Atp6v1f and Atp6v1g3 and Atp6v1c2 and Atp6v1b1 and Atp6v1h and Atp6v1e1 and Atp6v1a) or (Atp6v1d and Atp6v1h and Atp6v1g2 and Atp6v1f and Atp6v1c2 and Atp6v1b1 and Atp6v1a and Atp6v1e2) or (Atp6v1d and Atp6v1h and Atp6v1f and Atp6v1c2 and Atp6v1a and Atp6v1g1 and Atp6v1e2 and Atp6v1b2) or (Atp6v1d and Atp6v1f and Atp6v1h and Atp6v1g3 and Atp6v1e1 and Atp6v1a and Atp6v1b1 and Atp6v1c1) or (Atp6v1d and Atp6v1f and Atp6v1g2 and Atp6v1e1 and Atp6v1c1 and Atp6v1a and Atp6v1h and Atp6v1b2) or (Atp6v1d and Atp6v1f and Atp6v1g2 and Atp6v1e2 and Atp6v1h and Atp6v1a and Atp6v1b2 and Atp6v1c1) or (Atp6v1d and Atp6v1h and Atp6v1f and Atp6v1g3 and Atp6v1c1 and Atp6v1a and Atp6v1e2 and Atp6v1b2) or (Atp6v1d and Atp6v1f and Atp6v1b1 and Atp6v1g3 and Atp6v1h and Atp6v1e1 and Atp6v1c1 and Atp6v1a) or (Atp6v1d and Atp6v1h and Atp6v1f and Atp6v1e1 and Atp6v1c1 and Atp6v1b1 and Atp6v1a and Atp6v1g1) or (Atp6v1d and Atp6v1f and Atp6v1b1 and Atp6v1a and Atp6v1h and Atp6v1e2 and Atp6v1g3 and Atp6v1c1) or (Atp6v1d and Atp6v1f and Atp6v1e1 and Atp6v1c2 and Atp6v1b1 and Atp6v1a and Atp6v1h and Atp6v1g1) or (Atp6v1d and Atp6v1h and Atp6v1g2 and Atp6v1f and Atp6v1e1 and Atp6v1c2 and Atp6v1a and Atp6v1b2) or (Atp6v1d and Atp6v1g2 and Atp6v1f and Atp6v1b1 and Atp6v1h and Atp6v1e1 and Atp6v1c1 and Atp6v1a) or (Atp6v1d and Atp6v1f and Atp6v1b1 and Atp6v1a and Atp6v1h and Atp6v1g1 and Atp6v1e2 and Atp6v1c1) or (Atp6v1d and Atp6v1f and Atp6v1c2 and Atp6v1g1 and Atp6v1e2 and Atp6v1h and Atp6v1a and Atp6v1b2) or (Atp6v1d and Atp6v1g2 and Atp6v1f and Atp6v1b1 and Atp6v1e2 and Atp6v1h and Atp6v1a and Atp6v1c1) or (Atp6v1d and Atp6v1h and Atp6v1f and Atp6v1e1 and Atp6v1c1 and Atp6v1g2 and Atp6v1b1 and Atp6v1a) or (Atp6v1d and Atp6v1h and Atp6v1f and Atp6v1b1 and Atp6v1a and Atp6v1e2 and Atp6v1g3 and Atp6v1c1) or (Atp6v1d and Atp6v1f and Atp6v1c2 and Atp6v1g3 and Atp6v1e1 and Atp6v1a and Atp6v1h and Atp6v1b2) or (Atp6v1d and Atp6v1h and Atp6v1f and Atp6v1b1 and Atp6v1a and Atp6v1g1 and Atp6v1e2 and Atp6v1c1) or (Atp6v1d and Atp6v1g2 and Atp6v1f and Atp6v1b1 and Atp6v1e1 and Atp6v1a and Atp6v1h and Atp6v1c1) or (Atp6v1d and Atp6v1f and Atp6v1b1 and Atp6v1g1 and Atp6v1h and Atp6v1e1 and Atp6v1a and Atp6v1c1) or (Atp6v1d and Atp6v1f and Atp6v1g3 and Atp6v1e1 and Atp6v1a and Atp6v1h and Atp6v1b2 and Atp6v1c1) or (Atp6v1d and Atp6v1f and Atp6v1g3 and Atp6v1c2 and Atp6v1a and Atp6v1h and Atp6v1e2 and Atp6v1b2) or (Atp6v1d and Atp6v1f and Atp6v1g3 and Atp6v1e1 and Atp6v1c1 and Atp6v1a and Atp6v1h and Atp6v1b2) or (Atp6v1d and Atp6v1f and Atp6v1g2 and Atp6v1c2 and Atp6v1b1 and Atp6v1a and Atp6v1h and Atp6v1e2) or (Atp6v1d and Atp6v1g2 and Atp6v1f and Atp6v1e2 and Atp6v1h and Atp6v1c1 and Atp6v1a and Atp6v1b2) or (Atp6v1d and Atp6v1h and Atp6v1f and Atp6v1a and Atp6v1g1 and Atp6v1e2 and Atp6v1c1 and Atp6v1b2) or (Atp6v1d and Atp6v1h and Atp6v1f and Atp6v1e1 and Atp6v1c1 and Atp6v1a and Atp6v1g3 and Atp6v1b2) or (Atp6v1d and Atp6v1h and Atp6v1f and Atp6v1c1 and Atp6v1g2 and Atp6v1b1 and Atp6v1a and Atp6v1e2) or (Atp6v1d and Atp6v1g2 and Atp6v1f and Atp6v1e1 and Atp6v1c2 and Atp6v1b1 and Atp6v1a and Atp6v1h) or (Atp6v1d and Atp6v1g2 and Atp6v1f and Atp6v1c1 and Atp6v1b1 and Atp6v1a and Atp6v1h and Atp6v1e2) or (Atp6v1d and Atp6v1f and Atp6v1g1 and Atp6v1h and Atp6v1e1 and Atp6v1c1 and Atp6v1a and Atp6v1b2) or (Atp6v1d and Atp6v1f and Atp6v1c1 and Atp6v1g2 and Atp6v1b1 and Atp6v1a and Atp6v1h and Atp6v1e2) or (Atp6v1d and Atp6v1h and Atp6v1f and Atp6v1c1 and Atp6v1g2 and Atp6v1a and Atp6v1e2 and Atp6v1b2) or (Atp6v1d and Atp6v1h and Atp6v1f and Atp6v1a and Atp6v1e2 and Atp6v1g3 and Atp6v1c1 and Atp6v1b2) or (Atp6v1d and Atp6v1f and Atp6v1g2 and Atp6v1h and Atp6v1e1 and Atp6v1c1 and Atp6v1a and Atp6v1b2) or (Atp6v1d and Atp6v1g2 and Atp6v1f and Atp6v1b1 and Atp6v1e1 and Atp6v1c1 and Atp6v1a and Atp6v1h) or (Atp6v1d and Atp6v1h and Atp6v1f and Atp6v1e1 and Atp6v1g2 and Atp6v1b1 and Atp6v1a and Atp6v1c1) or (Atp6v1d and Atp6v1f and Atp6v1c2 and Atp6v1b1 and Atp6v1g1 and Atp6v1e2 and Atp6v1h and Atp6v1a) or (Atp6v1d and Atp6v1f and Atp6v1g2 and Atp6v1b1 and Atp6v1e2 and Atp6v1h and Atp6v1a and Atp6v1c1) or (Atp6v1d and Atp6v1h and Atp6v1g2 and Atp6v1f and Atp6v1c2 and Atp6v1a and Atp6v1e2 and Atp6v1b2) or (Atp6v1d and Atp6v1h and Atp6v1f and Atp6v1g2 and Atp6v1a and Atp6v1e2 and Atp6v1c1 and Atp6v1b2) or (Atp6v1d and Atp6v1f and Atp6v1h and Atp6v1a and Atp6v1e2 and Atp6v1b2 and Atp6v1g3 and Atp6v1c1) or (Atp6v1d and Atp6v1g2 and Atp6v1f and Atp6v1e1 and Atp6v1c1 and Atp6v1a and Atp6v1h and Atp6v1b2) or (Atp6v1d and Atp6v1f and Atp6v1b1 and Atp6v1g1 and Atp6v1e2 and Atp6v1h and Atp6v1a and Atp6v1c1) or (Atp6v1d and Atp6v1f and Atp6v1g3 and Atp6v1e2 and Atp6v1h and Atp6v1c1 and Atp6v1a and Atp6v1b2) or (Atp6v1d and Atp6v1f and Atp6v1g1 and Atp6v1e2 and Atp6v1h and Atp6v1a and Atp6v1b2 and Atp6v1c1) or (Atp6v1d and Atp6v1f and Atp6v1g1 and Atp6v1h and Atp6v1e1 and Atp6v1a and Atp6v1b2 and Atp6v1c1) or (Atp6v1d and Atp6v1h and Atp6v1g2 and Atp6v1f and Atp6v1e1 and Atp6v1c1 and Atp6v1b1 and Atp6v1a) or (Atp6v1d and Atp6v1f and Atp6v1c1 and Atp6v1b1 and Atp6v1a and Atp6v1h and Atp6v1g1 and Atp6v1e2) or (Atp6v1d and Atp6v1f and Atp6v1g3 and Atp6v1b1 and Atp6v1e1 and Atp6v1c1 and Atp6v1a and Atp6v1h) or (Atp6v1d and Atp6v1f and Atp6v1c2 and Atp6v1g2 and Atp6v1e1 and Atp6v1a and Atp6v1h and Atp6v1b2) or (Atp6v1d and Atp6v1h and Atp6v1f and Atp6v1e1 and Atp6v1g2 and Atp6v1c2 and Atp6v1b1 and Atp6v1a) or (Atp6v1d and Atp6v1h and Atp6v1f and Atp6v1c2 and Atp6v1a and Atp6v1e2 and Atp6v1g3 and Atp6v1b2) or (Atp6v1d and Atp6v1g2 and Atp6v1f and Atp6v1c2 and Atp6v1b1 and Atp6v1a and Atp6v1h and Atp6v1e2) or (Atp6v1d and Atp6v1h and Atp6v1f and Atp6v1c1 and Atp6v1b1 and Atp6v1a and Atp6v1e2 and Atp6v1g3) or (Atp6v1d and Atp6v1h and Atp6v1f and Atp6v1g3 and Atp6v1c2 and Atp6v1a and Atp6v1e2 and Atp6v1b2) or (Atp6v1d and Atp6v1f and Atp6v1c2 and Atp6v1b1 and Atp6v1a and Atp6v1h and Atp6v1e2 and Atp6v1g3) or (Atp6v1d and Atp6v1g2 and Atp6v1f and Atp6v1e2 and Atp6v1h and Atp6v1a and Atp6v1b2 and Atp6v1c1) or (Atp6v1d and Atp6v1h and Atp6v1f and Atp6v1e1 and Atp6v1c1 and Atp6v1b1 and Atp6v1a and Atp6v1g3) or (Atp6v1d and Atp6v1h and Atp6v1f and Atp6v1e1 and Atp6v1c2 and Atp6v1a and Atp6v1g1 and Atp6v1b2) or (Atp6v1d and Atp6v1h and Atp6v1f and Atp6v1e1 and Atp6v1c2 and Atp6v1b1 and Atp6v1a and Atp6v1g3) or (Atp6v1d and Atp6v1f and Atp6v1b1 and Atp6v1g1 and Atp6v1h and Atp6v1e1 and Atp6v1c1 and Atp6v1a) or (Atp6v1d and Atp6v1f and Atp6v1c2 and Atp6v1a and Atp6v1h and Atp6v1e2 and Atp6v1g3 and Atp6v1b2) or (Atp6v1d and Atp6v1f and Atp6v1c1 and Atp6v1b1 and Atp6v1a and Atp6v1h and Atp6v1e2 and Atp6v1g3) or (Atp6v1d and Atp6v1f and Atp6v1g3 and Atp6v1e1 and Atp6v1a and Atp6v1h and Atp6v1b2 and Atp6v1c1) or (Atp6v1d and Atp6v1f and Atp6v1g2 and Atp6v1h and Atp6v1e1 and Atp6v1a and Atp6v1b2 and Atp6v1c1) or (Atp6v1d and Atp6v1h and Atp6v1g2 and Atp6v1f and Atp6v1e1 and Atp6v1c1 and Atp6v1a and Atp6v1b2) or (Atp6v1d and Atp6v1h and Atp6v1f and Atp6v1e1 and Atp6v1a and Atp6v1g3 and Atp6v1c1 and Atp6v1b2)) | -
Choline phosphate intracellular transport | Choline phosphate C5H13NO4P [cytosol] <=> Choline phosphate C5H13NO4P [lysosome] | several | - | - | -
Cytidine facilated transport from lysosome | Cytidine [lysosome] <=> Cytidine [cytosol] | several | - | Slc29a3 | -
Digalside hs intracellular transport | Digalactosylceramide [cytosol] <=> Digalactosylceramide [lysosome] | several | - | - | -
CoA transport in lysosome via diffusion | Coenzyme A [cytosol] <=> Coenzyme A [lysosome] | several | - | - | -
Chondroitin sulfate A transport, extracellular to lysosome | Chondroitin sulfate A (GalNAc4S-GlcA) proteoglycan [extracellular space] => Chondroitin sulfate A (GalNAc4S-GlcA) proteoglycan [lysosome] | several | - | - | -
Chondroitin sulfate B transport, extracellular to lysosome | Chondroitin sulfate B / dermatan sulfate (IdoA2S-GalNAc4S) proteoglycan [extracellular space] => Chondroitin sulfate B / dermatan sulfate (IdoA2S-GalNAc4S) proteoglycan [lysosome] | several | - | - | -
Chondroitin sulfate C transport, extracellular to lysosome | Chondroitin sulfate C (GalNAc6S-GlcA) proteoglycan [extracellular space] => Chondroitin sulfate C (GalNAc6S-GlcA) proteoglycan [lysosome] | several | - | - | -
Chondroitin sulfate D transport, extracellular to lysosome | Chondroitin sulfate D (GlcNAc6S-GlcA2S) proteoglycan [extracellular space] => Chondroitin sulfate D (GlcNAc6S-GlcA2S) proteoglycan [lysosome] | several | - | - | -
Chondroitin sulfate E transport, extracellular to lysosome | Chondroitin sulfate E (GalNAc4,6diS-GlcA) proteoglycan [extracellular space] => Chondroitin sulfate E (GalNAc4,6diS-GlcA) proteoglycan [lysosome] | several | - | - | -
D-alanine transport via proton symport (lysosome) | D-Alanine [lysosome] + H+ [lysosome] <=> D-Alanine [cytosol] + H+ [cytosol] | several | - | Slc36a1 | -
Dihydrofolate reversible lysosomal transport | 7,8-Dihydrofolate [cytosol] <=> 7,8-Dihydrofolate [lysosome] | several | - | - | -
Dephospho-CoA transport from lysosome via diffusion | Dephospho-CoA [lysosome] <=> Dephospho-CoA [cytosol] | several | - | - | -
Galgluside hs intracellular transport | Galactosyl glucosyl ceramide [cytosol] <=> Galactosyl glucosyl ceramide [lysosome] | several | - | - | -
Galactocerebroside intracellular transport | Galactocerebroside (homo sapiens) [cytosol] <=> Galactocerebroside (homo sapiens) [lysosome] | several | - | - | -
Galactose efflux from lysosome | D-Galactose [lysosome] => D-Galactose [cytosol] | several | - | - | -
Globoside intracellular transport | Globoside (homo sapiens) [cytosol] <=> Globoside (homo sapiens) [lysosome] | several | - | - | -
Formaldehyde transport via diffusion (lysosomall) | Formaldehyde [lysosome] <=> Formaldehyde [cytosol] | several | - | - | -
L-fucose efflux from lysosome | L-Fucose [lysosome] => L-Fucose [cytosol] | several | - | - | -
Glucuronate transport into lysososme | D-Glucuronate [cytosol] + H+ [cytosol] <=> D-Glucuronate [lysosome] + H+ [lysosome] | several | - | Slc17a5 | -
Glucose efflux from lysosome | D-Glucose [lysosome] => D-Glucose [cytosol] | several | - | - | -
Glutamate transport, lysosomal | L-Glutamate [lysosome] => L-Glutamate [cytosol] | several | - | - | -
Glycine reversible transport via proton symport (lysosome) | Glycine [lysosome] + H+ [lysosome] <=> Glycine [cytosol] + H+ [cytosol] | several | - | Slc36a1 | -
Guanosine facilated transport from lysosome | Guanosine [lysosome] <=> Guanosine [cytosol] | several | - | Slc29a3 | -
Hydrogen peroxide lysosomal transport via diffusion | Hydrogen peroxide [cytosol] <=> Hydrogen peroxide [lysosome] | several | - | - | -
H2O transport, lysosomal | H2O [cytosol] <=> H2O [lysosome] | several | - | - | -
Hyaluronan transport, extracellular to lysosome | Hyaluronan [extracellular space] => Hyaluronan [lysosome] | several | 3.2.1.35 | - | -
Heparan sulfate transport, extracellular to lysosome | Heparan sulfate proteoglycan [extracellular space] => Heparan sulfate proteoglycan [lysosome] | several | - | - | -
Hypoxanthine facilated transport from lysosome | Hypoxanthine [lysosome] <=> Hypoxanthine [cytosol] | several | - | Slc29a3 | -
Inosine facilated transport from lysosome | Inosine [lysosome] <=> Inosine [cytosol] | several | - | Slc29a3 | -
Iduronate transport into lysososme | H+ [cytosol] + L-Iduronate [cytosol] <=> H+ [lysosome] + L-Iduronate [lysosome] | several | - | Slc17a5 | -
Keratan sulfate II (core 2) transport, extracellular to lysosome | Keratan sulfate II (core 2-linked) [extracellular space] => Keratan sulfate II (core 2-linked) [lysosome] | several | - | - | -
L-alanine reversible transport via proton symport (lysosome) | L-Alanine [lysosome] + H+ [lysosome] <=> L-Alanine [cytosol] + H+ [cytosol] | several | - | Slc36a1 | -
Keratan sulfate II (core 4) transport, extracellular to lysosome | Keratan sulfate II (core 4-linked) [extracellular space] => Keratan sulfate II (core 4-linked) [lysosome] | several | - | - | -
Keratan sulfate I transport, extracellular to lysosome | Keratan sulfate I [extracellular space] => Keratan sulfate I [lysosome] | several | - | - | -
Lactose transport from cytosol to lysosome (via autophagocytosis) | Lactose C12H22O11 [cytosol] => Lactose C12H22O11 [lysosome] | several | - | - | -
Mannose efflux from lysosome | D-Mannose [lysosome] => D-Mannose [cytosol] | several | - | - | -
N2m2nmasn transport, extracellular to lysosome | N-Acetyl-beta-D-glucosaminyl-1,2-alpha-D-mannosyl-1,3-(N-acetyl-beta-D-glucosaminyl-1,2-alpha-D-mannosyl-1,6)-(N-acetyl-beta-D-glucosaminyl-1,4)-beta-D-mannosyl-1,4-N-acetyl-beta-D-glucosaminyl-R [extracellular space] => N-Acetyl-beta-D-glucosaminyl-1,2-alpha-D-mannosyl-1,3-(N-acetyl-beta-D-glucosaminyl-1,2-alpha-D-mannosyl-1,6)-(N-acetyl-beta-D-glucosaminyl-1,4)-beta-D-mannosyl-1,4-N-acetyl-beta-D-glucosaminyl-R [lysosome] | several | - | - | -
Methanol transporter, lysosome | Methanol [cytosol] <=> Methanol [lysosome] | several | - | - | -
D-proline reversible transport via proton symport (lysosome) | H+ [lysosome] + D-Proline [lysosome] <=> H+ [cytosol] + D-Proline [cytosol] | several | - | Slc36a1 | -
L-proline reversible transport via proton symport (lysosome) | H+ [lysosome] + L-Proline [lysosome] <=> H+ [cytosol] + L-Proline [cytosol] | several | - | Slc36a1 | -
Fatty acid intracellular transport | Rtotal c [cytosol] <=> Rtotal c [lysosome] | several | - | - | -
S2l2fn2m2masn transport, extracellular to lysosome | PA6 [extracellular space] => PA6 [lysosome] | several | - | - | -
S2l2n2m2masn transport, extracellular to lysosome | De-Fuc form of PA6 [extracellular space] => De-Fuc form of PA6 [lysosome] | several | - | - | -
Sulfate transport (lysosome) | Sulfate [lysosome] <=> Sulfate [cytosol] | several | - | - | -
Sphingosine intracellular transport | Sphingosine cytosol [cytosol] <=> Sphingosine cytosol [lysosome] | several | - | - | -
Sphingomyelin intracellular transport | Sphingomyelin (homo sapiens) [cytosol] <=> Sphingomyelin (homo sapiens) [lysosome] | several | - | - | -
Sgalside hs intracellular transport | Sulfatide galactocerebroside (homo sapiens) [cytosol] <=> Sulfatide galactocerebroside (homo sapiens) [lysosome] | several | - | - | -
Thymidine facilated transport from lysosome | Thymidine C10H14N2O5 [lysosome] <=> Thymidine C10H14N2O5 [cytosol] | several | - | Slc29a3 | -
5,6,7,8-Tetrahydrofolate transport, diffusion, lysosomal | 5,6,7,8-Tetrahydrofolate [cytosol] <=> 5,6,7,8-Tetrahydrofolate [lysosome] | several | - | - | -
Udp intracellular transport | UDP C9H11N2O12P2 [cytosol] <=> UDP C9H11N2O12P2 [lysosome] | several | - | - | -
Udpacgal intracellular transport | UDP-N-acetyl-D-galactosamine [cytosol] <=> UDP-N-acetyl-D-galactosamine [lysosome] | several | - | - | -
Uridine facilated transport from lysosome | Uridine [lysosome] <=> Uridine [cytosol] | several | - | Slc29a3 | -
Xylose efflux from lysosome | D-Xylose [lysosome] => D-Xylose [cytosol] | several | - | - | -

Genes: Slc36a1, Slc17a5, Slc29a3, Atp6v0b, Atp6v0c, Atp6v0a4, Atp6v0e, Atp6v0d2, Atp6v0d1, Atp6v0a1, Tcirg1, Atp6v0a2, Atp6v1d, Atp6v1f, Atp6v1g1, Atp6v1e1, Atp6v1c1, Atp6v1a, Atp6v1h, Atp6v1b2, Atp6v1g3, Atp6v1b1, Atp6v1e2, Atp6v1g2, Atp6v1c2

Subsystem: Transport, Lysosomal